Pathway figure: Exploiting Catabolite Repression and Stringent Response to Control Delay and Multimodality of Bioluminescence Signal by Metal Whole-Cell Biosensors: Interplay between Metal Bioavailability and Nutritional Medium Conditions
Paper: Exploiting Catabolite Repression and Stringent Response to Control Delay and Multimodality of Bioluminescence Signal by Metal Whole-Cell Biosensors: Interplay between Metal Bioavailability and Nutritional Medium Conditions. Eva Delatour, et al. Biosensors (Basel). 2022 May;12(5):327. PMC9139025, F9

Caption: Schematic representation of the mechanisms underlying sugar degradation at sufficiently low glucose concentrations (low x), which leads to the appearances of the P2 shoulder/P2 doublet and P3 peak. Under such x-conditions, glucose is transported into the cell and degraded to produce the energy required for light emission in modes 1 and 2 (P1 and P2, respectively), as detailed in . In parallel, acetate originating from glucose breakdown is expelled from the cell. A low glucose concentration leads to a lower amount of non-phosphorylated EIIA proteins and thus to a lower inhibition of adenylate cyclase. The concentration level of cAMP thus increases, which allows for the formation of the cAMP/Crp complex and the activation of the simultaneous transcriptions of the acetate and xylose operons (albeit at different rates) necessary for their intracellular transport and degradation. Abbreviations: PE-P, phosphoenolpyruvate Glc-6P; Glucose 6-phosphate; EMP, Embden–Meyerhof–Parnas pathway; PPP, the pentose phosphate pathway; AcCoA, acetyl CoA; TCA cycle, tricarboxylic acid cycle; AC, adenylate cyclase; ATP, adenosine triphosphate; cAMP, cyclic adenosine monophosphate; Crp, cAMP receptor protein; ActP, cation/acetate symporter. The inset displays the time-dependent luminescence response corresponding to the molecular mechanisms highlighted in the scheme, with the P2 shoulder originating from the acetate that is metabolized by cells.
